# Theasaponin
KEGG compound C08986

Properties:
- Formula: C59H92O27
- Exact mass: 1232.5826
- Mol weight: 1233.34

Classification:
- Phytochemical compounds > Terpenoids > Triterpenoids (C30) > Others

Cross-references:
- CAS: 11055-93-9
- PubChem: 11178
- KNApSAcK: C00003556
- NIKKAJI: J2.767.730D
